Kinetic measurements of one enzymatic reaction
Escherichia coli: succinate dehydrogenase (ubiquinone) (EC 1.3.5.1), frdA (P00363). Source: Fumarate reductase and succinate oxidase activity of Escherichia coli complex II homologs are perturbed differently by mutation of the flavin binding domain (PMID 16484232).
  forward direction; inhibited by Oxaloacetate, Malonate; recombinant; pH 8, 30 °C; Ki(Malonate) 2.5e-05 ± 3e-06 M, Km(Succinate) 0.00055 ± 3.8e-05 M, Ki(Oxaloacetate) 3e-07 ± 3e-08 M, kcat/Km(Succinate) 5.4e+04 M^-1 s^-1, kcat 30 ± 0.5 s^-1
  reverse direction; recombinant; pH 8, 30 °C; Km(Fumarate) 2e-05 ± 2e-06 M, kcat/Km(Fumarate) 2.32e+05 M^-1 s^-1, kcat 250 ± 10 s^-1
  forward direction; inhibited by Malonate, Oxaloacetate
  reverse direction
  forward direction; inhibited by Oxaloacetate, Malonate

Reaction: Succinate + Menaquinone <-> Fumarate + Menaquinol (SABIO-RK)